Reaction: NADP+ + 6-Lactoyl-5,6,7,8-tetrahydropterin <-> H+ + NADPH + 6-Pyruvoyltetrahydropterin (SABIO-RK)